Alanine, aspartate and glutamate metabolism in Escherichia coli
Subsystem of Escherichia coli str. B substr. BL21(DE3) (BioModels MODEL2408040002), a genome-scale metabolic model of Escherichia coli. It holds 24 reactions and 32 genes.
The model assigns no subsystems; reactions are grouped by the KEGG pathway of their KEGG reaction, so a group may be only a fragment of its pathway.

1. 1-pyrroline-5-carboxylate dehydrogenase, EC 1.2.1.88, 1.5.1.12
   1-Pyrroline-5-carboxylate + 2 H2O + NAD+ -> L-Glutamate + H+ + NADH  (cytosol)
   Genes: putA [ECD_01017]
   Rhea 16417, 16418; KEGG R00707; MetaNetX MNXR102301

2. L-alanine transaminase, EC 2.6.1.2
   2-Oxoglutarate + L-Alanine <-> L-Glutamate + Pyruvate  (cytosol)
   Genes: alaA [ECD_02215] or alaC [ECD_02289]
   Rhea 19453, 19454; KEGG R00258; MetaNetX MNXR95698

3. Aspartate transaminase, EC 2.6.1.1
   2-Oxoglutarate + L-Aspartate <-> L-Glutamate + Oxaloacetate  (cytosol)
   Genes: aspC [ECD_00932] or tyrB [ECD_03926]
   Rhea 21824, 21825; KEGG R00355; MetaNetX MNXR96079

4. Glutamate Decarboxylase, EC 4.1.1.15
   L-Glutamate + H+ -> 4-Aminobutanoate + CO2  (cytosol)
   Genes: gadA [ECD_03365] or gadB [ECD_01451]
   Rhea 17785, 17786; KEGG R00261; MetaNetX MNXR95942

5. 4-aminobutyrate transaminase, EC 2.6.1.19
   4-Aminobutanoate + 2-Oxoglutarate -> L-Glutamate + Succinic semialdehyde  (cytosol)
   Genes: gabT [ECD_02518] or puuE [ECD_01279]
   Rhea 23352, 23353; KEGG R01648; MetaNetX MNXR95186

6. Glutamate dehydrogenase (NADP), EC 1.4.1.13, 1.4.1.3, 1.4.1.4
   L-Glutamate + H2O + NADP+ <-> 2-Oxoglutarate + H+ + NADPH + Ammonium  (cytosol)
   Genes: gdhA [ECD_01730] or (gltD [ECD_03078] and gltB [ECD_03077])
   Rhea 11612, 11613; KEGG R00248; MetaNetX MNXR100086

7. Glutamate synthase (NADPH), EC 1.4.1.13
   2-Oxoglutarate + L-Glutamine + H+ + NADPH -> 2 L-Glutamate + NADP+  (cytosol)
   Genes: gltD [ECD_03078] and gltB [ECD_03077]
   Rhea 15501, 15502; KEGG R00114; MetaNetX MNXR100291

8. Glutamine synthetase, EC 6.3.1.2
   ATP + L-Glutamate + Ammonium -> ADP + L-Glutamine + H+ + Phosphate  (cytosol)
   Genes: glnA [ECD_03755]
   Rhea 16169, 16170; KEGG R00253; MetaNetX MNXR100024

9. Carbamoyl-phosphate synthase (glutamine-hydrolysing), EC 6.3.5.5
   2 ATP + L-Glutamine + H2O + Bicarbonate -> 2 ADP + Carbamoyl phosphate + L-Glutamate + 2 H+ + Phosphate  (cytosol)
   Genes: carA [ECD_00036] and carB [ECD_00037]
   Rhea 18633, 18634; KEGG R00575; MetaNetX MNXR96485

10. Aspartate carbamoyltransferase, EC 2.1.3.2
   L-Aspartate + Carbamoyl phosphate -> N-Carbamoyl-L-aspartate + H+ + Phosphate  (cytosol)
   Genes: (pyrI [ECD_04112] and pyrB [ECD_04113]) or pyrB [ECD_04113]
   Rhea 20013, 20014; KEGG R01397; MetaNetX MNXR96080

11. Glutaminase, EC 1.4.1.13, 1.4.7.1, 3.5.1.2, 3.5.1.38, 4.3.3.6, 6.3.4.2, 6.3.5.2, 6.3.5.4, 6.3.5.5
   L-Glutamine + H2O -> L-Glutamate + Ammonium  (cytosol)
   Genes: glsA [ECD_00436] or glsB [ECD_01481]
   Rhea 15889, 15890; KEGG R00256; MetaNetX MNXR100030

12. Glutamine phosphoribosyldiphosphate amidotransferase, EC 2.4.2.14
   L-Glutamine + H2O + 5-Phospho-alpha-D-ribose 1-diphosphate -> L-Glutamate + Diphosphate + 5-Phospho-beta-D-ribosylamine  (cytosol)
   Genes: purF [ECD_02237]
   Rhea 14905, 14906; KEGG R01072; MetaNetX MNXR100287

13. Asparagine synthase (glutamine-hydrolysing), EC 6.3.5.4
   L-Aspartate + ATP + L-Glutamine + H2O -> AMP + L-Asparagine + L-Glutamate + H+ + Diphosphate  (cytosol)
   Genes: asnB [ECD_00631]
   Rhea 12228, 12229; KEGG R00578; MetaNetX MNXR96059

14. L-asparaginase, EC 3.5.1.1, 3.5.1.38, 3.5.5.4
   L-Asparagine + H2O -> L-Aspartate + Ammonium  (cytosol)
   Genes: ansA [ECD_01736] or iaaA [ECD_00795]
   Rhea 21016, 21017; KEGG R00485; MetaNetX MNXR96056

15. Argininosuccinate synthase, EC 6.3.4.5
   L-Aspartate + ATP + L-Citrulline -> AMP + N(omega)-(L-Arginino)succinate + H+ + Diphosphate  (cytosol)
   Genes: argG [ECD_03038]
   Rhea 10932, 10933; KEGG R01954; MetaNetX MNXR95949

16. Argininosuccinate lyase, EC 4.3.2.1
   N(omega)-(L-Arginino)succinate <-> L-Arginine + Fumarate  (cytosol)
   Genes: argH [ECD_03845]
   Rhea 24020, 24021; KEGG R01086; MetaNetX MNXR95948

17. Adenylsuccinate lyase, EC 4.3.2.2
   N6-(1,2-Dicarboxyethyl)-AMP <-> AMP + Fumarate  (cytosol)
   Genes: purB [ECD_01129]
   Rhea 16853, 16854; KEGG R01083; MetaNetX MNXR95493

18. L-aspartase, EC 4.3.1.1
   L-Aspartate -> Fumarate + Ammonium  (cytosol)
   Genes: aspA [ECD_04009]
   Rhea 16601, 16602; KEGG R00490; MetaNetX MNXR96099

19. Adenylosuccinate synthase, EC 6.3.4.4
   L-Aspartate + GTP + IMP -> N6-(1,2-Dicarboxyethyl)-AMP + GDP + 2 H+ + Phosphate  (cytosol)
   Genes: purA [ECD_04044]
   Rhea 15753, 15754; KEGG R01135; MetaNetX MNXR95495

20. Asparagine synthetase, EC 6.3.1.1, 6.3.5.4
   L-Aspartate + ATP + Ammonium -> AMP + L-Asparagine + H+ + Diphosphate  (cytosol)
   Genes: asnA [ECD_03628] or asnB [ECD_00631]
   Rhea 11372, 11373; KEGG R00483; MetaNetX MNXR96060

21. Succinate-semialdehyde dehydrogenase (NAD), EC 1.2.1.16, 1.2.1.24
   H2O + NAD+ + Succinic semialdehyde -> 2 H+ + NADH + Succinate  (cytosol)
   Genes: sad [ECD_01482]
   Rhea 13217, 13218; KEGG R00713; MetaNetX MNXR104540

22. Succinate-semialdehyde dehydrogenase (NADP), EC 1.2.1.16, 1.2.1.79
   H2O + NADP+ + Succinic semialdehyde -> 2 H+ + NADPH + Succinate  (cytosol)
   Genes: sad [ECD_01482] or gabD [ECD_02517]
   Rhea 13213, 13214; KEGG R00714; MetaNetX MNXR104541

23. L-asparaginase, EC 3.5.1.1, 3.5.1.38, 3.5.5.4
   L-Asparagine + H2O -> L-Aspartate + Ammonium  (periplasm)
   Genes: ansB [ECD_02787]
   Rhea 21016, 21017; KEGG R00485; MetaNetX MNXR96056

24. Glutaminase, EC 1.4.1.13, 1.4.7.1, 3.5.1.2, 3.5.1.38, 4.3.3.6, 6.3.4.2, 6.3.5.2, 6.3.5.4, 6.3.5.5
   L-Glutamine + H2O -> L-Glutamate + Ammonium  (periplasm)
   Genes: ansB [ECD_02787]
   Rhea 15889, 15890; KEGG R00256; MetaNetX MNXR100030